Organism: Paracidovorax citrulli (strain AAC00-1) (Acidovorax citrulli)

Sub-pathway: N-acetyl-alpha-D-glucosamine 1-phosphate from alpha-D-glucosamine 6-phosphate (route II)
Step 2 of 2: Bifunctional protein GlmU, gene glmU (Aave_4039), UniProt A1TUE2, EC 2.7.7.23, 2.3.1.157
  alpha-D-glucosamine 1-phosphate + acetyl-CoA = N-acetyl-alpha-D-glucosamine 1-phosphate + CoA + H(+) [RHEA:13725]
  N-acetyl-alpha-D-glucosamine 1-phosphate + UTP + H(+) = UDP-N-acetyl-alpha-D-glucosamine + diphosphate [RHEA:13509]
  Cofactors: Mg(2+)
  Location: Cytoplasm
  Evidence for the pathway: by sequence model

Sub-pathway: UDP-N-acetyl-alpha-D-glucosamine from N-acetyl-alpha-D-glucosamine 1-phosphate
Step 1 of 1: Bifunctional protein GlmU, gene glmU (Aave_4039), UniProt A1TUE2, EC 2.7.7.23, 2.3.1.157
  alpha-D-glucosamine 1-phosphate + acetyl-CoA = N-acetyl-alpha-D-glucosamine 1-phosphate + CoA + H(+) [RHEA:13725]
  N-acetyl-alpha-D-glucosamine 1-phosphate + UTP + H(+) = UDP-N-acetyl-alpha-D-glucosamine + diphosphate [RHEA:13509]
  Cofactors: Mg(2+)
  Location: Cytoplasm
  Evidence for the pathway: by sequence model

Pathway: UDP-N-acetyl-alpha-D-glucosamine biosynthesis (nucleotide-sugar biosynthesis) in Paracidovorax citrulli (strain AAC00-1) (Acidovorax citrulli).
